MNXR128737: RXN-12943.c

Reaction: dTDP-2,6-dideoxy-D-glycero-hex-2-enos-4-ulose (MNXM162672) = dTDP-3,4-didehydro-2,6-dideoxy-alpha-D-glucose (MNXM6260)
Mass and charge balanced.
EC numbers: 4.2.1.159 (dTDP-4-dehydro-6-deoxy-alpha-D-glucopyranose 2,3-dehydratase)

The same reaction in each source database:
- KEGG R11034: dTDP-2,6-dideoxy-D-glycero-hex-2-enos-4-ulose <=> dTDP-3,4-dioxo-2,6-dideoxy-D-glucose
- MetaCyc RXN-12943: dTDP-2,6-dideoxy-D-glycero-hex-2-enos-4-ulose + H+ => dTDP-3,4-didehydro-2,6-dideoxy-alpha-D-glucose
- Rhea 47980: dTDP-2,6-dideoxy-D-glycero-hex-2-enos-4-ulose = dTDP-3,4-didehydro-2,6-dideoxy-alpha-D-glucose
- ModelSEED rxn23266 (RXN-12943.c): dTDP 1-ester with (6R)-5,6-dihydro-4-hydroxy-6-methyl-5-oxo-2H-pyran = dTDP-3,4-dioxo-2,6-dideoxy-D-glucose
